3-deoxy-D-manno-octulosonate biosynthesis in Koribacter versatilis (strain Ellin345)

Class: Carbohydrate biosynthesis

Sub-pathway: 3-deoxy-D-manno-octulosonate from D-ribulose 5-phosphate
Step 2 of 3: 2-dehydro-3-deoxyphosphooctonate aldolase, gene kdsA (Acid345_3669), UniProt Q1IKD0, EC 2.5.1.55
  D-arabinose 5-phosphate + phosphoenolpyruvate + H2O = 3-deoxy-alpha-D-manno-2-octulosonate-8-phosphate + phosphate [RHEA:14053]
  Location: Cytoplasm
  Evidence for the pathway: by sequence model
